Regulator: PD-153035 hydrochloride
Type: chemical
Organism: Homo sapiens
Identifier: CHEBI:91075

Targets:
PD-153035 hydrochloride (chemical) down-regulates EGFR by chemical inhibition. Other